# 3,5,7-Trimethoxyflavone
KEGG compound C10045
Also called: Galangin 3,5,7-trimethyl ether; Chromen-4-one, 3,5,7-trimethoxy-2-phenyl-

Properties:
* Formula: C18H16O5
* Exact mass: 312.0998
* Mol weight: 312.32

Classification:
* Lipids > PK  Polyketides > PK12 Flavonoids > PK1211 Flavones and Flavonols
* Phytochemical compounds > Flavonoids > Flavonoids > Flavonols

Cross-references:
* CAS: 26964-29-4
* PubChem: 12231
* ChEBI: 5263
* LIPIDMAPS: LMPK12111652
* KNApSAcK: C00001042
* NIKKAJI: J111.482D
